This is a cluster-based subsystem relating to the proteosome (I believe).

--------------
The twin-arginine translocation (Tat) systems transport folded proteins across the plasma membrane. TatA and TatC are part of this cluster.
--------------
Pup ligase pafA is also part:


Biol Direct. 2008 Nov 3;3:45.
Unraveling the biochemistry and provenance of pupylation: a prokaryotic analog of ubiquitination.
Iyer LM, Burroughs AM, Aravind L.

National Center for Biotechnology Information, National Library of Medicine, National Institutes of Health, Bethesda, MD 20894, USA. [e-mail removed]

Recently Mycobacterium tuberculosis was shown to possess a novel protein modification, in which a small protein Pup is conjugated to the epsilon-amino groups of lysines in target proteins. Analogous to ubiquitin modification in eukaryotes, this remarkable modification recruits proteins for degradation via archaeal-type proteasomes found in mycobacteria and allied actinobacteria. While a mycobacterial protein named PafA was found to be required for this conjugation reaction, its biochemical mechanism has not been elucidated. Using sensitive sequence profile comparison methods we establish that the PafA family proteins are related to the gamma-glutamyl-cysteine synthetase and glutamine synthetase. Hence, we predict that PafA is the Pup ligase, which catalyzes the ATP-dependent ligation of the terminal gamma-carboxylate of glutamate to lysines, similar to the above enzymes. We further discovered that an ortholog of the eukaryotic PAC2 (e.g. cg2106) is often present in the vicinity of the actinobacterial Pup-proteasome gene neighborhoods and is likely to represent the ancestral proteasomal chaperone. Pup-conjugation is sporadically present outside the actinobacteria in certain lineages, such as verrucomicrobia, nitrospirae, deltaproteobacteria and planctomycetes, and in the latter two lineages it might modify membrane proteins. Reviewers: This article was reviewed by M. Madan Babu and Andrei Osterman.

PMID: 18980670
-----------

Science. 2008 Nov 14;322(5904):1104-7. Epub 2008 Oct 2.

Comment in:
Science. 2008 Nov 14;322(5904):1062-3.

Ubiquitin-like protein involved in the proteasome pathway of Mycobacterium tuberculosis.
Pearce MJ, Mintseris J, Ferreyra J, Gygi SP, Darwin KH.

Department of Microbiology, New York University School of Medicine, New York, NY 10016, USA.

The protein modifier ubiquitin is a signal for proteasome-mediated degradation in eukaryotes. Proteasome-bearing prokaryotes have been thought to degrade proteins via a ubiquitin-independent pathway. We have identified a prokaryotic ubiquitin-like protein, Pup (Rv2111c), which was specifically conjugated to proteasome substrates in the pathogen Mycobacterium tuberculosis. Pupylation occurred on lysines and required proteasome accessory factor A (PafA). In a pafA mutant, pupylated proteins were absent and substrates accumulated, thereby connecting pupylation with degradation. Although analogous to ubiquitylation, pupylation appears to proceed by a different chemistry. Thus, like eukaryotes, bacteria may use a small-protein modifier to control protein stability.

PMID: 18832610

These are the curators' notes on the SEED subsystem Cluster-based Subsystem Grouping Hypotheticals - perhaps Proteosome Related.